Ligand: Nxph3
Organism: Rattus norvegicus
Protein name: Neurexophilin-3

Receptors in cell-cell communication lists:
1. Nrxn1 (Neurexin-1): listed by ConnectomeDB2025; PMID 31566781, 9856994
2. Nrxn2 (Neurexin-2): listed by ConnectomeDB2025; PMID 31566781, 9856994
3. Nrxn3 (Neurexin-3): listed by ConnectomeDB2025; inferred from the human pair; PMID 31566781, 9856994